talaropentaene biosynthetic gene cluster (FunBGCs FBGC00486)

Organism: Talaromyces verruculosus TS63-9
Core enzymes: chimeric TS

Genes, in cluster order
- TvTS (ZTR_06220; KUL85185.1; 671 aa, -): terpene synthase TvTS

References: PMID 35650436, doi:10.1038/s41586-022-04773-3